A compound

## Properties
Formula: C17H29N2O12SR

## Reactions
this compound + H2O <=> S-Substituted N-acetyl-L-cysteine + 1-O-(2-Amino-2-deoxy-alpha-D-glucopyranosyl)-1D-myo-inositol (R10617, EC 3.5.1.115)

The compound described above: Mycothiol S-conjugate
KEGG compound C20732

## Comment
Generic compound in reaction hierarchy

## Cross-references
PubChem: 254741201
